ModelSEED biochemistry: reactions without an EC number (Primary Database) (part 89 of 108)

21104 reactions.

8 ATP + 4 S-Adenosyl-L-methionine + 4 L-Leucine + 4 PLCT => 8 PPi + 8 AMP + 4 S-Adenosyl-homocysteine + 8 H+ + PF1022B
  68756, rxn56591; Rhea 68756, 68757, 68758, 68759
8 ATP + 4 S-Adenosyl-L-methionine + 4 L-Leucine + D-Lactate + 3 PLCT => 8 PPi + 8 AMP + 4 S-Adenosyl-homocysteine + 8 H+ + PF1022C
  68760, rxn56592; Rhea 68760, 68761, 68762, 68763
8 ATP + 4 S-Adenosyl-L-methionine + 4 L-Leucine + 3 D-Lactate + PLCT => 8 PPi + 8 AMP + 4 S-Adenosyl-homocysteine + 8 H+ + PF1022D
  68764, rxn56593; Rhea 68764, 68765, 68766, 68767
8 ATP + 4 S-Adenosyl-L-methionine + 4 L-Leucine + 4 D-Lactate => 8 PPi + 8 AMP + 4 S-Adenosyl-homocysteine + 8 H+ + PF1022F
  68768, rxn56594; Rhea 68768, 68769, 68770, 68771
(2Z,6Z)-Farnesyl diphosphate => PPi + Germacrene C
  68772, rxn56595; Rhea 68772, 68773, 68774, 68775
(2Z,6Z)-Farnesyl diphosphate => PPi + germacrene A
  68776, rxn56596; Rhea 68776, 68777, 68778, 68779
(2Z,6Z)-Farnesyl diphosphate => PPi + Humulene
  68780, rxn56597; Rhea 68780, 68781, 68782, 68783
(2Z,6Z)-Farnesyl diphosphate => PPi + gamma-Curcumene
  68784, rxn56598; Rhea 68784, 68785, 68786, 68787
(2Z,6Z)-Farnesyl diphosphate => PPi + gamma-Bisabolene
  68788, rxn56599; Rhea 68788, 68789, 68790, 68791
H2O + alpha-NAD+ => H+ + Nicotinamide + ADPribose
  68792, rxn56600; dG'0 -9.2 +/- 0.7 kcal/mol (eQuilibrator); Rhea 68792, 68793, 68794, 68795
H2O + Maltose => D-Glucose + alpha-D-Glucose
  68796, rxn56601; dG'0 -2.4 +/- 0.6 kcal/mol (openTECR); Rhea 68796, 68797, 68798, 68799
H2O + Nigerose => D-Glucose + alpha-D-Glucose
  68800, rxn56602; dG'0 -3.2 +/- 0.4 kcal/mol (eQuilibrator); Rhea 68800, 68801, 68802, 68803
H2O + 2-alpha-D-Glucosyl-D-glucose => D-Glucose + alpha-D-Glucose
  68804, rxn56603; dG'0 -3.2 +/- 0.4 kcal/mol (eQuilibrator); Rhea 68804, 68805, 68806, 68807
H2O + Palatinose <=> D-Fructose + alpha-D-Glucose
  68808, rxn56604; dG'0 -2.1 +/- 0.5 kcal/mol (eQuilibrator); Rhea 68808, 68809, 68810, 68811
(2Z,6E)-Farnesyl diphosphate => PPi + beta-bisabolene
  68812, rxn56605; Rhea 68812, 68813, 68814, 68815
(2Z,6E)-Farnesyl diphosphate => PPi + (E)-alpha-Bisabolene
  68816, rxn56606; Rhea 68816, 68817, 68818, 68819
H2O + (2Z,6E)-Farnesyl diphosphate => PPi + (6E)-nerolidol
  68820, rxn56607; Rhea 68820, 68821, 68822, 68823
H2O + (2Z,6Z)-Farnesyl diphosphate => PPi + (6Z)-nerolidol
  68832, rxn56608; Rhea 68832, 68833, 68834, 68835
(2Z,6E)-Farnesyl diphosphate => PPi + (6R,7S)-himachala-9,11-diene
  68836, rxn56609; Rhea 68836, 68837, 68838, 68839
(2Z,6E)-Farnesyl diphosphate => PPi + (6R,7S)-2,2,6-trimethyl-10-methylenebicyclo[5.4.0]undec-1(11)-ene
  68840, rxn56610; Rhea 68840, 68841, 68842, 68843
(2Z,6E)-Farnesyl diphosphate => PPi + (Z)-alpha-bisabolene
  68844, rxn56611; Rhea 68844, 68845, 68846, 68847
H2O + Farnesyldiphosphate => PPi + (1S,6S,7R)-sesquipiperitol
  68852, rxn56612; Rhea 68852, 68853, 68854, 68855
(2Z,6E)-Farnesyl diphosphate => PPi + beta-Farnesene
  68856, rxn56613; Rhea 68856, 68857, 68858, 68859
NADPH + H+ + 7-oxo-25-hydroxycholesterol <=> NADP + 7beta-25-dihydroxycholesterol
  68860, rxn56614; dG'0 -2.2 +/- 0.4 kcal/mol (eQuilibrator); Rhea 68860, 68861, 68862, 68863
ATP + NADPH + H+ + (E)-Cinnamate <=> NADP + PPi + AMP + Cinnamaldehyde
  68872, rxn56615; Rhea 68872, 68873, 68874, 68875
ATP + NADPH + H+ + piperonylate <=> NADP + PPi + AMP + Piperonal
  68876, rxn56616; dG'0 -1.2 +/- 0.6 kcal/mol (eQuilibrator); Rhea 68876, 68877, 68878, 68879
ATP + NADPH + H+ + SALC <=> NADP + PPi + AMP + Salicylaldehyde
  68880, rxn56617; dG'0 -1.3 +/- 0.6 kcal/mol (eQuilibrator); Rhea 68880, 68881, 68882, 68883
ATP + NADPH + H+ + 3-Hydroxybenzoate <=> NADP + PPi + AMP + 3-Hydroxybenzaldehyde
  68884, rxn56618; dG'0 -3.0 +/- 0.7 kcal/mol (eQuilibrator); Rhea 68884, 68885, 68886, 68887
ATP + NADPH + H+ + 2-methoxybenzoate <=> NADP + PPi + AMP + 2-methoxybenzaldehyde
  68888, rxn56619; dG'0 -1.2 +/- 0.6 kcal/mol (eQuilibrator); Rhea 68888, 68889, 68890, 68891
ATP + NADPH + H+ + 3-methoxybenzoate <=> NADP + PPi + AMP + 3-methoxybenzaldehyde
  68892, rxn56620; dG'0 -1.2 +/- 0.6 kcal/mol (eQuilibrator); Rhea 68892, 68893, 68894, 68895
ATP + NADPH + H+ + 4-Hydroxybenzoate <=> NADP + PPi + AMP + p-Hydroxybenzaldehyde
  68896, rxn56621; dG'0 -1.4 +/- 0.6 kcal/mol (eQuilibrator); Rhea 68896, 68897, 68898, 68899
ATP + NADPH + H+ + 4-Anisic acid <=> NADP + PPi + AMP + p-Anisaldehyde
  68900, rxn56622; dG'0 -1.2 +/- 0.6 kcal/mol (eQuilibrator); Rhea 68900, 68901, 68902, 68903
ATP + NADPH + H+ + Phenylpropanoate <=> NADP + PPi + AMP + 3-phenylpropanal
  68904, rxn56623; dG'0 -1.2 +/- 0.6 kcal/mol (eQuilibrator); Rhea 68904, 68905, 68906, 68907
ATP + NADPH + H+ + Picolinic acid <=> NADP + PPi + AMP + 2-Pyridaldehyde
  68908, rxn56624; dG'0 -1.2 +/- 0.6 kcal/mol (eQuilibrator); Rhea 68908, 68909, 68910, 68911
ATP + NADPH + H+ + Propionate <=> NADP + PPi + AMP + Propanal
  68912, rxn56625; Rhea 68912, 68913, 68914, 68915
ATP + NADPH + H+ + Butyrate <=> NADP + PPi + AMP + Butanal
  68916, rxn56626; Rhea 68916, 68917, 68918, 68919
ATP + NADPH + H+ + Valerate <=> NADP + PPi + AMP + pentanal
  68920, rxn56627; dG'0 -1.2 +/- 0.6 kcal/mol (eQuilibrator); Rhea 68920, 68921, 68922, 68923
ATP + NADPH + H+ + Hexanoate <=> NADP + PPi + AMP + hexanal
  68924, rxn56628; dG'0 -1.2 +/- 0.6 kcal/mol (eQuilibrator); Rhea 68924, 68925, 68926, 68927
ATP + NADPH + H+ + HPA <=> NADP + PPi + AMP + Heptanal
  68928, rxn56629; dG'0 -1.2 +/- 0.6 kcal/mol (eQuilibrator); Rhea 68928, 68929, 68930, 68931
ATP + NADPH + H+ + octanoate <=> NADP + PPi + AMP + 1-Octanal
  68932, rxn56630; dG'0 -1.1 +/- 0.7 kcal/mol (eQuilibrator); Rhea 68932, 68933, 68934, 68935
ATP + NADPH + H+ + Nonanoate <=> NADP + PPi + AMP + nonanal
  68936, rxn56631; dG'0 -1.2 +/- 0.6 kcal/mol (eQuilibrator); Rhea 68936, 68937, 68938, 68939
S-Adenosyl-L-methionine + Scopoletin <=> S-Adenosyl-homocysteine + H+ + Scoparone
  68956, rxn56632; Rhea 68956, 68957, 68958, 68959
O2 + 2-hydroxyoctadecanoate => H2O2 + 2-Oxostearate
  68964, rxn56633; Rhea 68964, 68965, 68966, 68967
O2 + mandelate => H2O2 + Benzoylformate
  68968, rxn56634; Rhea 68968, 68969, 68970, 68971
Glycerol-3-phosphate + Sulfur-Acceptors <=> 2 H+ + Glycerone-phosphate + Donor-H2
  68972, rxn56635; Rhea 68972, 68973, 68974, 68975; not balanced as written (CI:2)
NADP + glycoursodeoxycholate <=> NADPH + H+ + 7-oxoglycolithocholate
  68976, rxn56636; dG'0 2.2 +/- 0.4 kcal/mol (eQuilibrator); Rhea 68976, 68977, 68978, 68979
NADP + Tauroursodeoxycholic acid <=> NADPH + H+ + 7-oxotaurolithocholate
  68980, rxn56637; dG'0 2.2 +/- 0.4 kcal/mol (eQuilibrator); Rhea 68980, 68981, 68982, 68983
H2O + ATP + S-Adenosyl-L-methionine + a 2'-deoxycytidine in DNA <=> ADP + Phosphate + S-Adenosyl-homocysteine + 2 H+ + a 5-methyl-2'-deoxycytidine in DNA
  68984, rxn56638; Rhea 68984, 68985, 68986, 68987; not balanced as written (CPDFORMERROR)
1-Palmitoylglycerophosphocholine + 1-16:0-2-18:2-phosphatidylcholine <=> 1,2-dihexadecanoyl-sn-glycero-3-phosphocholine + 2-(9Z,12Z-octadecadienoyl)-sn-glycero-3-phosphocholine
  68988, rxn56639; dG'0 1.0 +/- 0.1 kcal/mol (eQuilibrator); Rhea 68988, 68989, 68990, 68991
NADPH + O2 + H+ + 3,4-AHBA => H2O + NADP + 3-amino-2,4-dihydroxybenzoate
  68992, rxn56640; MetaCyc RXN-21732; Rhea 68992, 68993, 68994, 68995
O2 + 2-Oxoglutarate + gibberellin A9 => CO2 + Succinate + GA41
  68996, rxn56641; Rhea 68996, 68997, 68998, 68999
S-Adenosyl-L-methionine + 3-amino-2,4-dihydroxybenzoate <=> S-Adenosyl-homocysteine + H+ + 3-amino-2-hydroxy-4-methoxybenzoate
  69000, rxn56642; MetaCyc RXN-21733; Rhea 69000, 69001, 69002, 69003
ATP + Nitrite + 3-amino-2-hydroxy-4-methoxybenzoate => H2O + PPi + AMP + H+ + cremeomycin
  69004, rxn56643; MetaCyc RXN-22533; Rhea 69004, 69005, 69006, 69007
3 NADPH + 3 O2 + L-Aspartate + H+ => 4 H2O + 3 NADP + 2-nitrobutanedioate
  69008, rxn56644; Rhea 69008, 69009, 69010, 69011
NADPH + H+ + 5beta-Dihydrotestosterone <=> NADP + 5beta-androstane-3beta,17beta-diol
  69012, rxn56645; dG'0 -2.2 +/- 0.4 kcal/mol (eQuilibrator); Rhea 69012, 69013, 69014, 69015
NADPH + O2 + L-Aspartate => H2O + NADP + (2S)-2-(hydroxyamino)butanedioic acid
  69020, rxn56646; MetaCyc RXN-22529; Rhea 69020, 69021, 69022, 69023
NADPH + O2 + H+ + (2S)-2-(hydroxyamino)butanedioic acid => H2O + NADP + N,N-dihydroxy-L-aspartate
  69024, rxn56647; MetaCyc RXN-22530; Rhea 69024, 69025, 69026, 69027
NADPH + H+ + 5beta-Dihydrotestosterone <=> NADP + 5beta-androstane-3alpha,17beta-diol
  69028, rxn56648; dG'0 -2.2 +/- 0.4 kcal/mol (eQuilibrator); Rhea 69028, 69029, 69030, 69031
N,N-dihydroxy-L-aspartate => H2O + (2S)-2-nitrosobutanedioate
  69032, rxn56649; MetaCyc RXN-22531; Rhea 69032, 69033, 69034, 69035
NADPH + H+ + 5beta-Androstane-3,17-dione <=> NADP + 3beta-hydroxy-5beta-androstane-17-one
  69036, rxn56650; dG'0 -2.2 +/- 0.4 kcal/mol (eQuilibrator); Rhea 69036, 69037, 69038, 69039
NADPH + O2 + (2S)-2-nitrosobutanedioate => H2O + NADP + 2-nitrobutanedioate
  69040, rxn56651; Rhea 69040, 69041, 69042, 69043
H+ + 2-nitrobutanedioate <=> Nitrite + Fumarate
  69044, rxn56652; Rhea 69044, 69045, 69046, 69047
2 NADH + 3 O2 + H+ + Ngamma-Monomethyl-L-arginine => 3 H2O + 2 NAD + N(delta)-hydroxy-N(omega)-methyl-N(omega)-nitroso-L-citrulline
  69052, rxn56653; MetaCyc RXN-22538; Rhea 69052, 69053, 69054, 69055
NADH + O2 + H+ + Ngamma-Monomethyl-L-arginine => H2O + NAD + N(delta)-hydroxy-N(omega)-methyl-L-arginine
  69056, rxn56654; MetaCyc RXN-22534; Rhea 69056, 69057, 69058, 69059
NADH + O2 + N(delta)-hydroxy-N(omega)-methyl-L-arginine => H2O + NAD + N(delta)-hydroxy-N(omega)-hydroxy-N(omega)-methyl-L-arginine
  69060, rxn56655; MetaCyc RXN-22535; Rhea 69060, 69061, 69062, 69063
O2 + N(delta)-hydroxy-N(omega)-hydroxy-N(omega)-methyl-L-arginine => H2O + N(delta)-hydroxy-N(omega)-methyl-N(omega)-nitroso-L-citrulline
  69064, rxn56656; MetaCyc RXN-22536; Rhea 69064, 69065, 69066, 69067
2 H+ + Donor-H2 + 2 N(delta)-hydroxy-N(omega)-methyl-N(omega)-nitroso-L-citrulline <=> 2 NO + Sulfur-Acceptors + 2 N(delta)-hydroxy-N(omega)-methyl-L-citrulline
  69068, rxn56657; Rhea 69068, 69069, 69070, 69071; not balanced as written (CI:-2)
H2O + NAD + Propenal => NADH + 2 H+ + Acrylate
  69084, rxn56658; dG'0 -8.6 +/- 0.4 kcal/mol (eQuilibrator); Rhea 69084, 69085, 69086, 69087
L-Kynurenine + 4-methylthio 2-oxobutyrate => H2O + L-Methionine + Kynurenate
  69096, rxn56659; Rhea 69096, 69097, 69098, 69099
L-Kynurenine + 4-methylthio 2-oxobutyrate <=> L-Methionine + 4-(2-Aminophenyl)-2,4-dioxobutanoate
  69100, rxn56660; dG'0 0.4 +/- 0.3 kcal/mol (eQuilibrator); Rhea 69100, 69101, 69102, 69103
L-Kynurenine + Mercaptopyruvate => H2O + L-Cysteine + Kynurenate
  69104, rxn56661; Rhea 69104, 69105, 69106, 69107
L-Kynurenine + Mercaptopyruvate <=> L-Cysteine + 4-(2-Aminophenyl)-2,4-dioxobutanoate
  69108, rxn56662; Rhea 69108, 69109, 69110, 69111
Glyoxalate + L-2-Aminoadipate <=> Glycine + 2-Oxoadipate
  69112, rxn56663; Rhea 69112, 69113, 69114, 69115
Glyoxalate + L-Tyrosine <=> Glycine + p-hydroxyphenylpyruvate
  69116, rxn56664; dG'0 -1.8 +/- 0.7 kcal/mol (eQuilibrator); Rhea 69116, 69117, 69118, 69119
Glyoxalate + L-Phenylalanine <=> Glycine + Phenylpyruvate
  69120, rxn56665; dG'0 -1.9 +/- 0.7 kcal/mol (eQuilibrator); Rhea 69120, 69121, 69122, 69123
Glyoxalate + L-Tryptophan => Glycine + Indolepyruvate
  69124, rxn56666; Rhea 69124, 69125, 69126, 69127
Glyoxalate + L-Leucine <=> Glycine + 4MOP
  69128, rxn56667; dG'0 -1.8 +/- 0.6 kcal/mol (eQuilibrator); Rhea 69128, 69129, 69130, 69131
2 H2O + 2 O2 + Spermine => 2 NH3 + 2 H2O2 + spermine dialdehyde
  69136, rxn56668; Rhea 69136, 69137, 69138, 69139
N-(4-aminobutyl)-3-aminopropanal <=> Putrescine + Propenal
  69140, rxn56669; Rhea 69140, 69141, 69142, 69143
H2O + O2 + Agmatine => NH3 + H2O2 + 4-Guanidinobutanal
  69144, rxn56670; Rhea 69144, 69145, 69146, 69147
H2O + O2 + Spermine => NH3 + H2O2 + spermine monoaldehyde
  69148, rxn56671; Rhea 69148, 69149, 69150, 69151
spermine monoaldehyde <=> Spermidine + Propenal
  69152, rxn56672; Rhea 69152, 69153, 69154, 69155
spermine dialdehyde <=> Propenal + N-(4-aminobutyl)-3-aminopropanal
  69156, rxn56673; Rhea 69156, 69157, 69158, 69159
H2O + O2 + Agmatine => NH3 + H2O2 + N-amidino-(2R)-hydroxypyrrolidine
  69160, rxn56674; Rhea 69160, 69161, 69162, 69163
H2O + NAD + N-(4-aminobutyl)-3-aminopropanal => NADH + 2 H+ + N-(2-carboxyethyl)putrescine
  69164, rxn56675; dG'0 -7.8 +/- 0.4 kcal/mol (eQuilibrator); Rhea 69164, 69165, 69166, 69167
H2O + NAD + spermine monoaldehyde <=> NADH + 2 H+ + N-(2-carboxyethyl)spermidine
  69168, rxn56676; dG'0 -7.4 +/- 0.4 kcal/mol (eQuilibrator); Rhea 69168, 69169, 69170, 69171
H2O + N(6)-(2E)-butenoyl-L-lysyl-[protein] <=> 2-Butenoate + L-lysyl-[protein]
  69172, rxn56677; Rhea 69172, 69173, 69174, 69175; not balanced as written (CPDFORMERROR)
H2O + N(6)-(2-hydroxyisobutanoyl)-L-lysyl-[protein] <=> 2-hydroxy-2-methylpropanoate + L-lysyl-[protein]
  69176, rxn56678; Rhea 69176, 69177, 69178, 69179; not balanced as written (CPDFORMERROR)
NADP + (omega-1)-methyl-(3R)-hydroxy-fatty acyl-CoA <=> NADPH + H+ + (omega-1)-methyl-3-oxo-fatty acyl-CoA
  69216, rxn56679; Rhea 69216, 69217, 69218, 69219
H2O + Glucosinolates <=> D-Glucose + H+ + No-Alkenyl-Thiohydroximate-O-Sulfates
  69220, rxn56680; Rhea 69220, 69221, 69222, 69223
H2O + 3-hydroxypropyl-glucosinolate <=> D-Glucose + H+ + (Z)-3-hydroxypropyl-N-(sulfonatooxy)methanimidothioate
  69232, rxn56681; Rhea 69232, 69233, 69234, 69235
(Z)-3-hydroxypropyl-N-(sulfonatooxy)methanimidothioate => Sulfate + S + 4-hydroxybutylnitrile
  69236, rxn56682; Rhea 69236, 69237, 69238, 69239
2-[4-(methylsulfanyl)butyl]-sulfinylhydroximate-O-sulfate => Sulfate + S + 5-methylsulfinylpentyl nitrile
  69244, rxn56683; Rhea 69244, 69245, 69246, 69247
(E,3R)-2-(3-hydroxybutenyl)-thiohydroximate-O-sulfate => Sulfate + (3R)-3-hydroxy-3-(thiiran-2-yl)propanenitrile
  69260, rxn56684; Rhea 69260, 69261, 69262, 69263
H+ + No-Alkenyl-Thiohydroximate-O-Sulfates <=> Sulfate + ISOTHIOCYANATES
  69264, rxn56685; Rhea 69264, 69265, 69266, 69267
Alkenyl-Thiohydroximate-O-Sulfates <=> Sulfate + an alkenyl isothiocyanate
  69268, rxn56686; Rhea 69268, 69269, 69270, 69271
(Z)-3-hydroxypropyl-N-(sulfonatooxy)methanimidothioate => Sulfate + 3-hydroxypropyl isothiocyanate
  69280, rxn56687; Rhea 69280, 69281, 69282, 69283
NADP + a 17beta-hydroxy steroid <=> NADPH + H+ + a 17-oxo steroid
  69284, rxn56688; Rhea 69284, 69285, 69286, 69287
2-[4-(methylsulfanyl)butyl]-sulfinylhydroximate-O-sulfate => Sulfate + sulforaphane
  69288, rxn56689; Rhea 69288, 69289, 69290, 69291
(E,3R)-2-(3-hydroxybutenyl)-thiohydroximate-O-sulfate => Sulfate + H+ + Goitrin
  69292, rxn56690; Rhea 69292, 69293, 69294, 69295
2-propenyl-thiohydroximate-O-sulfate => Sulfate + allyl thiocyanate
  69316, rxn56691; MetaCyc RXN-22692; Rhea 69316, 69317, 69318, 69319
2-[4-(methylsulfanyl)butyl]-thiohydroximate-O-sulfate => Sulfate + 4-methylsulfanylbutyl isothionate
  69324, rxn56692; Rhea 69324, 69325, 69326, 69327
H2O + NAD + N(6)-(2E)-butenoyl-L-lysyl-[protein] <=> Nicotinamide + 2''-O-(2E)-but-2-enoyl-ADP-D-ribose + L-lysyl-[protein]
  69332, rxn56693; Rhea 69332, 69333, 69334, 69335; not balanced as written (CPDFORMERROR)
(E)-alk-1-en-1-SO-peroxol <=> Thiopropanal S-oxide
  69336, rxn56694; Rhea 69336, 69337, 69338, 69339; not balanced as written (MI:C:1/H:3/R:-1)
S-[(E)-Prop-1-enyl]-L-cysteine S-oxide <=> Dehydroalanine + 1-propenylsulfenate
  69348, rxn56695; Rhea 69348, 69349, 69350, 69351
H+ + hypobromite + L-tyrosyl-[protein] <=> H2O + 3-bromo-L-tyrosyl-[protein]
  69356, rxn56696; Rhea 69356, 69357, 69358, 69359; not balanced as written (CPDFORMERROR)
H2O2 + H+ + HBr + L-tyrosyl-[protein] <=> 2 H2O + 3-bromo-L-tyrosyl-[protein]
  69360, rxn56697; Rhea 69360, 69361, 69362, 69363; not balanced as written (CPDFORMERROR)
Acetyl-CoA + 6-diazo-5-oxo-L-norleucine <=> CoA + H+ + N(alpha)-acetyl-6-diazo-5-oxo-L-norleucine
  69364, rxn56698; MetaCyc RXN-22523; Rhea 69364, 69365, 69366, 69367
NAD + 11beta-Hydroxytestosterone <=> NADH + H+ + 11-Keto-testosterone
  69368, rxn56699; dG'0 2.2 +/- 0.4 kcal/mol (eQuilibrator); Rhea 69368, 69369, 69370, 69371
O2 + 2-hydroxyhexanoate => H2O2 + 2-Oxohexanoate
  69372, rxn56700; dG'0 -25.5 +/- 1.1 kcal/mol (Group contribution); Rhea 69372, 69373, 69374, 69375
O2 + 2-hydroxydodecanoate => H2O2 + 2-oxododecanoate
  69376, rxn56701; Rhea 69376, 69377, 69378, 69379
O2 + 2-hydroxy-4-methylpentanoate => H2O2 + 4MOP
  69380, rxn56702; dG'0 -25.5 +/- 1.1 kcal/mol (Group contribution); Rhea 69380, 69381, 69382, 69383
H+ + Carnitine + Co(I)-[quaternary-amine-specific corrinoid protein] <=> (3R)-4-(dimethylamino)-3-hydroxybutanoate + methyl-Co(III)-[quaternary-amine-specific corrinoid protein]
  69384, rxn56703; Rhea 69384, 69385, 69386, 69387; not balanced as written (CPDFORMERROR)
Carbamoylphosphate + Ureidoglycine => Phosphate + H+ + Allantoate
  69388, rxn56704; MetaCyc RXN-22464; Rhea 69388, 69389, 69390, 69391
CMP-KDO + an alpha-Kdo-(2->6)-lipid IVA <=> CMP + H+ + an alpha-Kdo-(2->4)-alpha-Kdo-(2->6)-lipid IVA
  69392, rxn56705; Rhea 69392, 69393, 69394, 69395
Long-Chain-Acyl-ACPs + an alpha-Kdo-(2->4)-alpha-Kdo-(2->6)-lipid IVA <=> ACP + an alpha-Kdo-(2->4)-alpha-Kdo-(2->6)-(acyl)-lipid IVA
  69396, rxn56706; Rhea 69396, 69397, 69398, 69399; not balanced as written (MI:C:-15/H:-28/N:-1/O:-1/R:-1|CI:-2)
Long-Chain-Acyl-ACPs + an alpha-Kdo-(2->4)-alpha-Kdo-(2->6)-(acyl)-lipid IVA <=> ACP + an alpha-Kdo-(2->4)-alpha-Kdo-(2->6)-(acyl)2-lipid A
  69400, rxn56707; Rhea 69400, 69401, 69402, 69403; not balanced as written (MI:C:-15/H:-28/N:-1/O:-1/R:-1|CI:-2)
2 GSH + t-butyl hydroperoxide => H2O + Oxidized glutathione + 2-methyl-2-propanol
  69412, rxn56708; Rhea 69412, 69413, 69414, 69415
H2O2 + H+ + isothiocyanate => H2O + hypothiocyanous acid
  69416, rxn56709; Rhea 69416, 69417, 69418, 69419
H2O2 + H+ + I- <=> H2O + hypoiodite
  69420, rxn56710; Rhea 69420, 69421, 69422, 69423
2-hydroxy-2-methylpropanoyl-CoA <=> Acetone + Formyl-CoA
  69424, rxn56711; Rhea 69424, 69425, 69426, 69427
3 GSH + H+ + Arsenite => 3 H2O + arsenic triglutathione
  69428, rxn56712; MetaCyc RXN-21019; Rhea 69428, 69429, 69430, 69431
3 S-Adenosyl-L-methionine + 3 thioredoxin-dithiol + arsenic triglutathione <=> 3 S-Adenosyl-homocysteine + 3 GSH + 3 H+ + 3 trdox + trimethylarsine
  69432, rxn56713; Rhea 69432, 69433, 69434, 69435; not balanced as written (CPDFORMERROR)
NADPH + H+ + 7-oxopregnenolone <=> NADP + 7beta-hydroxypregnenolone
  69436, rxn56714; dG'0 -2.2 +/- 0.4 kcal/mol (eQuilibrator); Rhea 69436, 69437, 69438, 69439
NADP + 7alpha-OH-DHEA <=> NADPH + H+ + 3beta-hydroxy-5-androstene-7,17-dione
  69440, rxn56715; dG'0 2.2 +/- 0.4 kcal/mol (eQuilibrator); Rhea 69440, 69441, 69442, 69443
H2O + Farnesyldiphosphate => PPi + delta-cadinol
  69448, rxn56716; Rhea 69448, 69449, 69450, 69451
NADPH + H+ + 3beta-hydroxy-5-androstene-7,17-dione <=> NADP + 3beta,7beta-dihydroxyandrost-5-en-17-one
  69452, rxn56717; dG'0 -2.2 +/- 0.4 kcal/mol (eQuilibrator); Rhea 69452, 69453, 69454, 69455
NADPH + H+ + 3beta-Hydroxy-5alpha-androstane-7,17-dione <=> NADP + 3beta,7beta-dihydroxy-5alpha-androstan-17-one
  69456, rxn56718; dG'0 -2.2 +/- 0.4 kcal/mol (eQuilibrator); Rhea 69456, 69457, 69458, 69459
2 H2O + S-Adenosyl-L-methionine + thioredoxin-dithiol + arsenic triglutathione <=> S-Adenosyl-homocysteine + 3 GSH + H+ + Methylarsonite + trdox
  69460, rxn56719; Rhea 69460, 69461, 69462, 69463; not balanced as written (CPDFORMERROR)
UDP-2-acetamido-3-amino-2,3-dideoxy-alpha-D-glucopyranose + a (3R)-hydroxyacyl-[ACP] <=> H+ + ACP + a UDP-2-acetamido-3-{[(3R)-3-hydroxyacyl]amino}-2,3-dideoxy-alpha-D-glucopyranose
  69472, rxn56720; Rhea 69472, 69473, 69474, 69475; not balanced as written (CPDFORMERROR)
O2 + 1-Octanol => H2O2 + 1-Octanal
  69492, rxn56721; Rhea 69492, 69493, 69494, 69495
O2 + n-Decanol => H2O2 + Decanal
  69496, rxn56722; Rhea 69496, 69497, 69498, 69499
NAD + L-Arginyl-protein <=> NH3 + H+ + Nicotinamide + ADP-riboxanated L-argininyl-[protein]
  69500, rxn56723; Rhea 69500, 69501, 69502, 69503; not balanced as written (CPDFORMERROR)
O2 + N-Acetyl-D-glucosamine => H2O2 + N-acetyl-D-glucosamino-1,5-lactone
  69504, rxn56724; Rhea 69504, 69505, 69506, 69507
H2O + N-acetyl-D-glucosamino-1,5-lactone <=> H+ + N-Acetyl-D-glucosaminate
  69508, rxn56725; dG'0 -4.8 +/- 0.6 kcal/mol (eQuilibrator); Rhea 69508, 69509, 69510, 69511
H2O + O2 + N-acetyl-D-galactosamine => H2O2 + H+ + N-acetyl-D-galactosaminate
  69512, rxn56726; MetaCyc RXN-22726; Rhea 69512, 69513, 69514, 69515
O2 + N-acetyl-D-galactosamine => H2O2 + N-acetyl-D-galactosamino-1,5-lactone
  69516, rxn56727; MetaCyc RXN-22727; Rhea 69516, 69517, 69518, 69519
H2O + N-acetyl-D-galactosamino-1,5-lactone <=> H+ + N-acetyl-D-galactosaminate
  69520, rxn56728; dG'0 -4.8 +/- 0.6 kcal/mol (eQuilibrator); MetaCyc RXN-22728; Rhea 69520, 69521, 69522, 69523
O2 + Sorbitol => H2O2 + D-Glucose
  69524, rxn56729; Rhea 69524, 69525, 69526, 69527
H2O + 2 L-Glutamine + Chorismate <=> NH3 + 2 L-Glutamate + ADC
  69528, rxn56730; Rhea 69528, 69529, 69530, 69531
2-amino-2-deoxyisochorismic acid <=> ADC
  69532, rxn56731; MetaCyc RXN-22439; Rhea 69532, 69533, 69534, 69535
ATP + alpha-D-tagatopyranose 1-phosphate <=> ADP + H+ + D-Tagatose 1,6-biphosphate
  69536, rxn56732; dG'0 -2.7 +/- 0.4 kcal/mol (eQuilibrator); MetaCyc RXN-22448; Rhea 69536, 69537, 69538, 69539
PPi + 6-O-guanylylstreptomycin => GTP + Streptomycin
  69540, rxn56733; Rhea 69540, 69541, 69542, 69543
PPi + 6-O-adenylylstreptidine => ATP + Streptidine
  69544, rxn56734; Rhea 69544, 69545, 69546, 69547
H+ + phosphoserine => CO2 + Phosphoethanolamine
  69548, rxn56735; dG'0 -3.1 +/- 0.9 kcal/mol (Group contribution); Rhea 69548, 69549, 69550, 69551
L-Glutamate + Glycerone-phosphate <=> 2-Oxoglutarate + (S)-serinol phosphate
  69552, rxn56736; dG'0 2.5 +/- 0.5 kcal/mol (eQuilibrator); Rhea 69552, 69553, 69554, 69555
12 ATP + L-Glutamate + L-Lysine + L-Aspartate + Ornithine + L-Phenylalanine + L-Cysteine + L-Leucine + L-Histidine + L-Asparagine + 3 L-Isoleucine => H2O + 12 PPi + 12 AMP + 12 H+ + Bacitracin A
  69564, rxn56737; Rhea 69564, 69565, 69566, 69567
H2O + L-Glutamine + 2-amino-2-deoxyisochorismic acid <=> NH3 + L-Glutamate + ADC
  69568, rxn56738; Rhea 69568, 69569, 69570, 69571
Inosine + dIMP <=> IMP + Deoxyinosine
  69572, rxn56739; Rhea 69572, 69573, 69574, 69575
H+ + 2-Oxoadipate + (R)-N(6)-lipoyl-L-lysyl-[dihydrolipoyllysine-residue succinyltransferase] <=> CO2 + (R)-N6-(S8-glutaryldihydrolipoyl)-L-lysyl-[dihydrolipoyllysine-residue succinyltransferase]
  69576, rxn56740; Rhea 69576, 69577, 69578, 69579; not balanced as written (CPDFORMERROR)
Inosine + dGMP <=> IMP + Deoxyguanosine
  69580, rxn56741; dG'0 -4.3 +/- 0.8 kcal/mol (eQuilibrator); Rhea 69580, 69581, 69582, 69583
GMP + Inosine <=> IMP + Guanosine
  69584, rxn56742; Rhea 69584, 69585, 69586, 69587
UMP + Inosine <=> IMP + Uridine
  69588, rxn56743; Rhea 69588, 69589, 69590, 69591
CMP + Inosine <=> IMP + Cytidine
  69592, rxn56744; Rhea 69592, 69593, 69594, 69595
AMP + Inosine <=> IMP + Adenosine
  69596, rxn56745; dG'0 -2.4 +/- 0.5 kcal/mol (eQuilibrator); Rhea 69596, 69597, 69598, 69599
UTP <=> PPi + uridine 3'5'-cyclic monophosphate
  69603, rxn56746; dG'0 -1.7 +/- 0.7 kcal/mol (eQuilibrator); MetaCyc RXN-23001; Rhea 69603, 69604, 69605, 69606
Acetyl-CoA + N-terminal L-methionyl-[tubulin] <=> CoA + H+ + N-terminal N(alpha)-acetyl-L-methionyl-[tubulin]
  69607, rxn56747; Rhea 69607, 69608, 69609, 69610; not balanced as written (CPDFORMERROR)
UDP-N-acetylglucosamine + N(4)-{beta-D-GlcNAc-(1->2)-alpha-D-Man-(1->3)-[alpha-D-Man-(1->6)]-beta-D-Man-(1->4)-beta-D-GlcNAc-(1->4)-beta-D-GlcNAc}-L-asparaginyl-[protein] <=> UDP + H+ + N(4)-{beta-D-GlcNAc-(1->2)-[beta-D-GlcNAc-(1->4)]-alpha-D-Man-(1->3)-[alpha-D-Man-(1->6)]-beta-D-Man-(1->4)-beta-D-GlcNAc-(1->4)-beta-D-GlcNAc}-L-asparaginyl-[protein]
  69615, rxn56748; Rhea 69615, 69616, 69617, 69618; not balanced as written (CPDFORMERROR)
UDP-N-acetylglucosamine + N(4)-{beta-D-GlcNAc-(1->2)-alpha-D-Man-(1->3)-[beta-D-GlcNAc-(1->2)-{beta-D-GlcNAc-(1->6)}-alpha-D-Man-(1->6)]-beta-D-Man-(1->4)-beta-D-GlcNAc-(1->4)-beta-D-GlcNAc}-asparaginyl-[protein] <=> UDP + H+ + N(4)-{beta-D-GlcNAc-(1->2)-[beta-D-GlcNAc-(1->4)]-alpha-D-Man-(1->3)-[beta-D-GlcNAc-(1->2)-{beta-D-GlcNAc-(1->6)}-alpha-D-Man-(1->6)]-beta-D-Man-(1->4)-beta-D-GlcNAc-(1->4)-beta-D-GlcNAc}-asparaginyl-[protein]
  69619, rxn56749; Rhea 69619, 69620, 69621, 69622; not balanced as written (CPDFORMERROR)
UDP-N-acetylglucosamine + N(4)-{beta-D-GlcNAc-(1->2)-alpha-D-Man-(1->3)-[alpha-D-Man-(1->6)]-beta-D-Man-(1->4)-beta-D-GlcNAc-(1->4)-[alpha-D-Fuc-(1->6)]-beta-D-GlcNAc}-asparaginyl-[protein] <=> UDP + H+ + N(4)-{beta-D-GlcNAc-(1->2)-[beta-D-GlcNAc-(1->4)]-alpha-D-Man-(1->3)-[alpha-D-Man-(1->6)]-beta-D-Man-(1->4)-beta-D-GlcNAc-(1->4)-[alpha-D-Fuc-(1->6)]-beta-D-GlcNAc}-asparaginyl-[protein]
  69623, rxn56750; Rhea 69623, 69624, 69625, 69626; not balanced as written (CPDFORMERROR)
UDP-N-acetylglucosamine + N(4)-{beta-D-Gal-(1->4)-beta-D-GlcNAc-(1->2)-alpha-D-Man-(1->3)-[beta-D-GlcNAc-(1->2)-alpha-D-Man-(1->6)]-beta-D-Man-(1->4)-beta-D-GlcNAc-(1->4)-beta-D-GlcNAc}-asparaginyl-[protein] <=> UDP + H+ + N(4)-{beta-D-Gal-(1->4)-beta-D-GlcNAc-(1->2)-[beta-D-GlcNAc-(1->4)]-alpha-D-Man-(1->3)-[beta-D-GlcNAc-(1->2)-alpha-D-Man-(1->6)]-beta-D-Man-(1->4)-beta-D-GlcNAc-(1->4)-beta-D-GlcNAc}-L-asparaginyl-[protein]
  69627, rxn56751; Rhea 69627, 69628, 69629, 69630; not balanced as written (CPDFORMERROR)
UDP-N-acetylglucosamine + N(4)-{beta-D-GlcNAc-(1->2)-alpha-D-Man-(1->3)-[alpha-D-Man-(1->3)-{alpha-D-Man-(1->6)}-alpha-D-Man-(1->6)]-beta-D-Man-(1->4)-beta-D-GlcNAc-(1->4)-beta-D-GlcNAc}-asparaginyl-[protein] <=> UDP + H+ + N(4)-{beta-D-GlcNAc-(1->2)-[beta-D-GlcNAc-(1->4)]-alpha-D-Man-(1->3)-[alpha-D-Man-(1->3)-{alpha-D-Man-(1->6)}-alpha-D-Man-(1->6)]-beta-D-Man-(1->4)-beta-D-GlcNAc-(1->4)-beta-D-GlcNAc}-asparaginyl-[protein]
  69631, rxn56752; Rhea 69631, 69632, 69633, 69634; not balanced as written (CPDFORMERROR)
UDP-N-acetylglucosamine + N(4)-{beta-D-GlcNAc-(1->2)-alpha-D-Man-(1->3)-beta-D-Man-(1->4)-beta-D-GlcNAc-(1->4)-beta-D-GlcNAc}-asparaginyl-[protein] <=> UDP + H+ + N(4)-{beta-D-GlcNAc-(1->2)-[beta-D-GlcNAc-(1->4)]-alpha-D-Man-(1->3)-beta-D-Man-(1->4)-beta-D-GlcNAc-(1->4)-beta-D-GlcNAc}-asparaginyl-[protein]
  69635, rxn56753; Rhea 69635, 69636, 69637, 69638; not balanced as written (CPDFORMERROR)
beta-D-Glucose + Phloretin => H2O + Phlorizin
  69639, rxn56754; dG'0 -14.0 +/- 0.4 kcal/mol (eQuilibrator); Rhea 69639, 69640, 69641, 69642
O2 + (5Z,8Z,11Z,14Z,17Z)-Icosapentaenoyl-CoA => H2O2 + (2E,5Z,8Z,11Z,14Z,17Z)-icosahexaenoyl-CoA
  69643, rxn56755; Rhea 69643, 69644, 69645, 69646
H2O + H+ + quercetin 4'-O-glucoside <=> beta-D-Glucose + Quercetin
  69647, rxn56756; Rhea 69647, 69648, 69649, 69650
2 GSH + cumene hydroperoxide => H2O + Oxidized glutathione + 1-hydroxycumene
  69651, rxn56757; Rhea 69651, 69652, 69653, 69654
H2O + H+ + glucosyl 3-quercetin <=> beta-D-Glucose + Quercetin
  69655, rxn56758; Rhea 69655, 69656, 69657, 69658
beta-D-Glucose + Kaempferol => H2O + Kaempferol 3-O-glucoside
  69659, rxn56759; dG'0 -13.8 +/- 0.4 kcal/mol (eQuilibrator); Rhea 69659, 69660, 69661, 69662
H2O + Luteolin 7-O-glucoside <=> H+ + beta-D-Glucose + Luteolin
  69663, rxn56760; Rhea 69663, 69664, 69665, 69666
beta-D-Glucose + Luteolin => H2O + luteolin 4'-O-beta-D-glucoside
  69667, rxn56761; dG'0 -13.9 +/- 0.4 kcal/mol (eQuilibrator); Rhea 69667, 69668, 69669, 69670
beta-D-Glucose + Naringenin => H2O + Prunin
  69671, rxn56762; dG'0 -13.8 +/- 0.4 kcal/mol (eQuilibrator); Rhea 69671, 69672, 69673, 69674
beta-D-Glucose + Eriodictyol => H2O + eriodictyol-7-O-beta-D-glucoside
  69675, rxn56763; dG'0 -13.8 +/- 0.4 kcal/mol (eQuilibrator); Rhea 69675, 69676, 69677, 69678
beta-D-Glucose + Apigenin => H2O + Cosmetin
  69679, rxn56764; dG'0 -13.1 +/- 0.4 kcal/mol (eQuilibrator); Rhea 69679, 69680, 69681, 69682
H2O + Genistin <=> H+ + beta-D-Glucose + Genistein
  69687, rxn56765; Rhea 69687, 69688, 69689, 69690
UDP-N-acetylglucosamine + ganglioside GA1 <=> UDP + H+ + ganglioside beta-DGlcNAc-(1->6)-GA1
  69691, rxn56766; Rhea 69691, 69692, 69693, 69694
H2O + beta-D-glucosyl-(1<->1')-N-hexadecanoylsphing-4-enine <=> beta-D-Glucose + sphing-4-enine-16-ceramide
  69699, rxn56767; dG'0 -2.9 +/- 0.5 kcal/mol (eQuilibrator); Rhea 69699, 69700, 69701, 69702
H2O + beta-D-galactosyl-(1<->1')-N-hexadecanoylsphingosine <=> beta D-Galactose + sphing-4-enine-16-ceramide
  69703, rxn56768; dG'0 -2.9 +/- 0.5 kcal/mol (eQuilibrator); Rhea 69703, 69704, 69705, 69706
H2O + beta-D-galactosyl-(1<->1')-N-hexadecanoylsphinganine <=> beta D-Galactose + C16 dihydroceramide
  69707, rxn56769; dG'0 -2.9 +/- 0.5 kcal/mol (eQuilibrator); Rhea 69707, 69708, 69709, 69710
H2O + beta-D-glucosyl-(1<->1')-N-hexadecanoylsphinganine <=> beta-D-Glucose + C16 dihydroceramide
  69711, rxn56770; dG'0 -2.9 +/- 0.5 kcal/mol (eQuilibrator); Rhea 69711, 69712, 69713, 69714
ATP + H+ + Indoleacetate <=> PPi + (indol-3-yl)acetyl-AMP
  69719, rxn56771; Rhea 69719, 69720, 69721, 69722
CoA + (indol-3-yl)acetyl-AMP <=> AMP + H+ + S-2-(Indol-3-yl)acetyl-CoA
  69723, rxn56772; Rhea 69723, 69724, 69725, 69726
ATP + H+ + Phenylacetic acid <=> PPi + phenylacetyl-AMP
  69727, rxn56773; Rhea 69727, 69728, 69729, 69730
CoA + phenylacetyl-AMP <=> AMP + H+ + Phenylacetyl-CoA
  69731, rxn56774; Rhea 69731, 69732, 69733, 69734
Succinyl-CoA + phenylsuccinate <=> Succinate + 2-phenylsuccinyl-CoA
  69735, rxn56775; dG'0 -0.2 +/- 0.4 kcal/mol (eQuilibrator); MetaCyc RXN-22823; Rhea 69735, 69736, 69737, 69738
Succinyl-CoA + phenylsuccinate <=> Succinate + 3-phenylsuccinyl-CoA
  69739, rxn56776; dG'0 -0.2 +/- 0.4 kcal/mol (eQuilibrator); MetaCyc RXN-22822; Rhea 69739, 69740, 69741, 69742
Succinyl-CoA + (S)-2-benzylsuccinate <=> Succinate + (S)-benzylsuccinyl-CoA
  69743, rxn56777; dG'0 -0.2 +/- 0.4 kcal/mol (eQuilibrator); Rhea 69743, 69744, 69745, 69746
Succinyl-CoA + Indoleacetate <=> Succinate + S-2-(Indol-3-yl)acetyl-CoA
  69747, rxn56778; dG'0 0.9 +/- 0.4 kcal/mol (eQuilibrator); Rhea 69747, 69748, 69749, 69750
O2 + H+ + benzylmalonyl-CoA => CO2 + H2O2 + Cinnamoyl-CoA
  69751, rxn56779; MetaCyc RXN-22821; Rhea 69751, 69752, 69753, 69754
O2 + H+ + (2-aminobenzyl)malonyl-CoA => CO2 + H2O2 + (E)-2-aminocinnamoyl-CoA
  69755, rxn56780; Rhea 69755, 69756, 69757, 69758
H2O + NAD + (E)-2-nonen-1-al => NADH + 2 H+ + (E)-non-2-enoate
  69767, rxn56781; dG'0 -8.6 +/- 0.4 kcal/mol (eQuilibrator); Rhea 69767, 69768, 69769, 69770
Succinyl-CoA + 2-indolinone-3-acetate <=> Succinate + (2-oxoindol-3-yl)acetyl-CoA
  69779, rxn56782; Rhea 69779, 69780, 69781, 69782
Succinyl-CoA + (2-aminophenyl)succinate <=> Succinate + 2-(2-aminophenyl)succinyl-CoA
  69783, rxn56783; dG'0 -0.2 +/- 0.4 kcal/mol (eQuilibrator); Rhea 69783, 69784, 69785, 69786
Succinyl-CoA + (2-aminophenyl)succinate <=> Succinate + 3-(2-aminophenyl)succinyl-CoA
  69787, rxn56784; dG'0 -0.2 +/- 0.4 kcal/mol (eQuilibrator); Rhea 69787, 69788, 69789, 69790
H2O + D-phenylalanyl-tRNA(Phe) <=> H+ + D-Phenylalanine + tRNA(Phe)
  69791, rxn56785; Rhea 69791, 69792, 69793, 69794; not balanced as written (CPDFORMERROR)
H2O + D-aspartyl-tRNA-Asp <=> H+ + D-Aspartate + tRNA(Asp)
  69795, rxn56786; Rhea 69795, 69796, 69797, 69798; not balanced as written (MI:C:-18/H:-22/N:-6/O:-18/P:-3|CI:3)
H2O + D-Tryptophanyl-tRNA-Trp <=> D-Tryptophan + tRNA(Trp)
  69799, rxn56787; Rhea 69799, 69800, 69801, 69802; not balanced as written (MI:C:-18/H:-22/N:-6/O:-18/P:-3|CI:3)
PPi + 5'-Benzoylphosphoadenosine => ATP + H+ + Benzoate
  69803, rxn56788; Rhea 69803, 69804, 69805, 69806
CoA + 5'-Benzoylphosphoadenosine <=> AMP + H+ + Benzoyl-CoA
  69807, rxn56789; Rhea 69807, 69808, 69809, 69810
O2 + 6-Deoxocathasterone + reduced [NADPH--hemoprotein reductase] <=> H2O + H+ + 6-Deoxoteasterone + oxidized [NADPH--hemoprotein reductase]
  69811, rxn56790; Rhea 69811, 69812, 69813, 69814; not balanced as written (CPDFORMERROR)
O2 + Cathasterone + reduced [NADPH--hemoprotein reductase] <=> H2O + H+ + Teasterone + oxidized [NADPH--hemoprotein reductase]
  69815, rxn56791; Rhea 69815, 69816, 69817, 69818; not balanced as written (CPDFORMERROR)
NADPH + H+ + Taurine => H2O + NADP + Hypotaurine
  69819, rxn56792; Rhea 69819, 69820, 69821, 69822
O2 + 22alpha-Hydroxy-campest-4-en-3-one + reduced [NADPH--hemoprotein reductase] <=> H2O + H+ + (22R,23R)-22,23-Dihydroxy-campest-4-en-3-one + oxidized [NADPH--hemoprotein reductase]
  69823, rxn56793; Rhea 69823, 69824, 69825, 69826; not balanced as written (CPDFORMERROR)
O2 + 22alpha-Hydroxy-campesterol + reduced [NADPH--hemoprotein reductase] <=> H2O + H+ + (22R,23R)-22,23-Dihydroxycampesterol + oxidized [NADPH--hemoprotein reductase]
  69827, rxn56794; Rhea 69827, 69828, 69829, 69830; not balanced as written (CPDFORMERROR)
O2 + Campestanol + reduced [NADPH--hemoprotein reductase] <=> H2O + H+ + 6-Deoxocathasterone + oxidized [NADPH--hemoprotein reductase]
  69831, rxn56795; Rhea 69831, 69832, 69833, 69834; not balanced as written (CPDFORMERROR)
O2 + Campesterol + reduced [NADPH--hemoprotein reductase] <=> H2O + H+ + 22alpha-Hydroxy-campesterol + oxidized [NADPH--hemoprotein reductase]
  69835, rxn56796; Rhea 69835, 69836, 69837, 69838; not balanced as written (CPDFORMERROR)
NAD + a 5,6-dihydrouridine in RNA <=> NADH + H+ + a uridine in RNA
  69843, rxn56797; Rhea 69843, 69844, 69845, 69846; not balanced as written (CPDFORMERROR)
NADP + a 5,6-dihydrouridine in RNA <=> NADPH + H+ + a uridine in RNA
  69847, rxn56798; Rhea 69847, 69848, 69849, 69850; not balanced as written (CPDFORMERROR)
NAD + a 5,6-dihydrouridine in mRNA <=> NADH + H+ + a uridine in mRNA
  69851, rxn56799; Rhea 69851, 69852, 69853, 69854; not balanced as written (CPDFORMERROR)
NADP + a 5,6-dihydrouridine in mRNA <=> NADPH + H+ + a uridine in mRNA
  69855, rxn56800; Rhea 69855, 69856, 69857, 69858; not balanced as written (CPDFORMERROR)